Il33: innate immunity interactions
Curated in InnateDB. Organism: Mus musculus.

- Il33 physically associates with NFKB1 (physical association; NFKB1 DNA). anti tag coimmunoprecipitation, epithelial cell, embryonic kidney cell line, PMID 21734074
- Il33 physically associates with RELA (physical association). anti tag coimmunoprecipitation, epithelial cell, embryonic kidney cell line, PMID 21734074
- Il33 physically associates with Rela (physical association). anti bait coimmunoprecipitation, fibroblast, embryonic fibroblast cell line, PMID 21734074